Reaction: ubiquinol-2 + Orotate 6'-methylester = L-Dihydroorotate 6'-methylester + ubiquinone-2
Not balanced or not checked.
Compounds:
- ubiquinol-2 (MNXM13204; chebi:167578), C19H28O4, charge 0, SMILES COC1=C(O)C(C)=C(C/C=C(\C)CCC=C(C)C)C(O)=C1OC
- Orotate 6'-methylester (MNXM165049; sabiorkM:25073)
- L-Dihydroorotate 6'-methylester (MNXM168105; sabiorkM:25297)
- ubiquinone-2 (MNXM723089; chebi:46372), C19H26O4, charge 0, SMILES COC1=C(OC)C(=O)C(C/C=C(\C)CCC=C(C)C)=C(C)C1=O

The same reaction in each source database:
- SABIO-RK: Ubiquinone + L-Dihydroorotate 6'-methylester = Ubiquinol + Orotate 6'-methylester

Names: dihydroorotate dehydrogenase (quinone)
EC numbers: 1.3.5.2 (dihydroorotate dehydrogenase (quinone))
Source identifiers: SABIO-RK 10396
MetaNetX MNXR144317
